Maco1 (MGI:MGI:1913396)
GO-CAM causal activity model. Organism: Mus musculus.

Other statements:
- Maco1 (located in axon) [PMID 15255972]
- Maco1 (located in neuron projection terminus) [PMID 15255972]
- Maco1 (located in neuron projection) [PMID 15255972]
- Maco1 (located in nuclear membrane) [PMID 15255972]
- Maco1 (located in nucleus) [PMID 12459264]